Erlin2 (MGI:MGI:2387215)
Organism: Mus musculus
Type: Gene Ontology causal activity model

Other statements:
- Erlin2 (part of protein-containing complex) [sequence orthology: PMID 18468998]